# RHOA
Organism: Homo sapiens

Complexes listed under this subunit:
RHOA x2 [PDB; PDB:5jcp]
RHOA, PKN1 [PDB; PDB:1cxz]
RHOA, ARHGAP20 [PDB; PDB:3msx]
RHOA, ARHGEF28 [PDB; PDB:6bc0]
RHOA x2, NET1 x2 [PDB; PDB:4xh9]
RHOA x2, ANLN x2 [PDB; PDB:4xoi]
RHOA x2, ROCK1 x2 [PDB; PDB:1s1c]
RHOA x2, MYO9B x2 [PDB; PDB:5hpy]
ARHGDIA x2, RHOA x2 [PDB; PDB:1cc0]
RHOA x4, ARHGEF12 x4 [PDB; PDB:1x86]
RAP1GDS1 x4, RHOA x4 [PDB; PDB:5zhx]
RHOA x2, AKAP13 x2 [PDB; PDB:4d0n, PDB:6bca]
MRIP-RHOA complex: RHOA, MPRIP [CORUM, Compleat; PMID 14506264]
RAC1-RHOA-VANGL2 complex: RHOA, RAC1, VANGL2 [CORUM; PMID 20067994]
RHOA-IP3R-TRPC1 complex: TRPC1, RHOA, ITPR1 [CORUM, Compleat; PMID 12766172]
ARHGEF11 x2, RHOA x2 [PDB; PDB:5jhg, PDB:1xcg, PDB:3t06, PDB:5jhh, PDB:3kz1]
MRIP-MBS-RHOA complex: PPP1R12A, RHOA, MPRIP [CORUM, Compleat; PMID 14506264]
GNAQ-GEFT-RHOA complex: GNAQ, RHOA, ARHGEF25 [CORUM, Compleat; PMID 18096806]
GTP-Rho-Rhpn1-Ropn1 complex: RHOA, RHPN2, RHPN1, ROPN1B, ROPN1 [Compleat; PMID 10591629]
RHOA x4, TRPV4 x4 [PDB; PDB:8fc9, PDB:9iqy, PDB:8fc7, PDB:9iqx, PDB:8fcb, PDB:8t1c, PDB:8jvj]
RHOA x2, ARHGAP1 x2 [PDB; PDB:1tx4, PDB:1ow3, PDB:6r3v, PDB:7qtm, PDB:5m6x, PDB:5m70, PDB:7qsc]
RHOA, ARHGEF2 [PDB; PDB:7g90, PDB:7g86, PDB:7g82, PDB:7g8l, PDB:7g9g, PDB:7g8q, PDB:7g9i, PDB:7g91]
HT_DM_Cluster127: RHOC, GSTT2, GSTT2B, GSTT1, ARHGDIA, ARHGDIB, RHOA, RHOB, ARHGDIG [Compleat; PMID 22036573]
apical junction complex: CCDC85C, CDH1, RHOA, TJP1, PKN2, CLDN19, FBF1, SHROOM3, NECTIN3 [Compleat; PMID 18838552, 16427635, 10460003]